Functional roles, each with the reactions it catalyses.

Phosphate acetyltransferase (EC 2.3.1.8)
  Phosphate + Acetyl-CoA <=> CoA + Acetylphosphate (rxn00173)
  Phosphate + Propionyl-CoA <=> CoA + Propionyl phosphate (rxn00670)
Branched-chain amino acid ABC transporter, amino acid-binding protein (TC 3.A.1.4.1)
  H2O [inside] + ATP [inside] + L-Leucine [outside] => ADP [inside] + Phosphate [inside] + H+ [inside] + L-Leucine [inside] (rxn05161)
  H2O [inside] + ATP [inside] + L-Valine [outside] => ADP [inside] + Phosphate [inside] + H+ [inside] + L-Valine [inside] (rxn05168)
  H2O [inside] + ATP [inside] + L-Isoleucine [outside] => ADP [inside] + Phosphate [inside] + H+ [inside] + L-Isoleucine [inside] (rxn05179)

These steps belong to the SEED subsystem C jejuni colonization of chick caeca.
Class: Virulence